Organism: Mus musculus
Source: PhosphoSitePlus regulatory sites

Modified sites with a known effect (1):
- Y102 phosphorylation: VVEKIAEyKRQNPTM | domain PAX | function: protein degradation; ubiquitination | process: carcinogenesis, inhibited; cell growth, inhibited; transcription, inhibited | PMID 36064939

Protein: Pax5 (paired box 5)
Protein type: Oncoprotein
UniProt: Q02650
